Candidate Homo sapiens genes, from OCR of the figure and alias matching: BMP2, BMP1, BMP4, BMP7

Caption: A biochemical pathway of secreted proteins that regulate D-V patterning in Xenopus. Black arrows indicate direct protein–protein interactions, blue arrows transcriptional regulation, and red arrows the flux of Chordin/BMP complexes toward the ventral side of the frog gastrula. (A) The dorsal center secretes Chordin (Chd), a BMP antagonist that binds BMP2/4/7 and ADMP, and transports them to the ventral side. The transport and release of BMPs is regulated by tolloid proteases (Xlr/BMP1), in cooperation with the scaffold protein Ont1, and inhibited by Sizzled (Szl). The ventral center secretes CV2, a protein that can inhibit BMPs at high doses, but also promote the flow of Chd/BMP complexes by concentrating them on the ventral side. BAMBI and Twisted gastrulation (Tsg) have been omitted for simplicity. (B) Opposite transcriptional regulation of dorsal and ventral centers by BMP signaling. BMP receptors (BMPR) phosphorylate SMAD1/5/8, repressing dorsal genes (Chd, ADMP, BMP2, and Ont1) and activating ventral genes (BMP2/4/7, CV2, Szl, Xlr). This network enables the D-V morphogenetic field to self-regulate by adjusting levels of BMP signaling on the dorsal and ventral side: At low BMP levels, ADMP and Ont1 are up-regulated, increasing BMP signaling and Chd degradation; at high BMP levels, CV2 and Szl are up-regulated, inhibiting BMPs and stabilizing Chd.
Paper: Systems Biology of the Self-regulating Morphogenetic Gradient of the Xenopus Gastrula. Jean-Louis Plouhinec, et al. Cold Spring Harb Perspect Biol. 2009 Aug;1(2):a001701. PMC2742089, F3
Pathway figure: A biochemical pathway of secreted proteins that regulate D-V patterning in Xenopus
